ONECUT3: pathway-derived functional interactions
Reactome functional interaction network. Organism: Homo sapiens.

ONECUT3 is acted on by [expression control] CTBP2, ZNF263.